[TtuB sulfur-carrier protein]-C-terminal Gly-Gly (cpd42445) in ModelSEED biochemistry

Formed in:
- H2O + ATP + 5-methyluridine(54) in tRNA + [TtuB sulfur-carrier protein]-Gly-NH-CH2-C(O)SH <=> PPi + AMP + 2 H+ + [TtuB sulfur-carrier protein]-C-terminal Gly-Gly + 5-methyl-2-thiouridine(54) in tRNA (rxn53354)
Consumed in:
- ATP + H+ + [TtuB sulfur-carrier protein]-C-terminal Gly-Gly <=> PPi + [TtuB sulfur-carrier protein]-C-terminal Gly-Gly-AMP (rxn53838)